# light-independent protochlorophyllide reductase subunit N
KEGG ortholog K04038
Symbol: chlN
EC: 1.3.7.7

Reactions catalysed
- Chlorophyllide + Oxidized ferredoxin + 2 ADP + 2 Orthophosphate <=> Protochlorophyllide + Reduced ferredoxin + 2 ATP + 2 H2O (R06282)

Pathways
- Porphyrin metabolism (map00860)
- Metabolic pathways (map01100)
- Biosynthesis of secondary metabolites (map01110)

Functional classification
- Enzymes > 1. Oxidoreductases > 1.3  Acting on the CH-CH group of donors > 1.3.7  With an iron-sulfur protein as acceptor > 1.3.7.7  ferredoxin:protochlorophyllide reductase (ATP-dependent)

Genes in model organisms
- Synechocystis sp. PCC 6803: chlN

Cross-references
- COG: COG2710

References
- Fujita Y et al. Identification of a nifDK-like gene (ORF467) involved in the biosynthesis of chlorophyll in the cyanobacterium Plectonema boryanum. Plant Cell Physiol 34:305-14 (1993) PMID:8199775
- Muraki N et al. X-ray crystal structure of the light-independent protochlorophyllide reductase. Nature 465:110-4 (2010) doi:10.1038/nature08950
